Organism: Homo sapiens

Receptors in cell-cell communication lists:
1. NTRK1 (High affinity nerve growth factor receptor): listed by CellPhoneDB (via LIANA), LIANA consensus, NicheNet v1, NicheNet v2; predicted

Ligand: VGF
Protein name: Neurosecretory protein VGF